sat (ZFIN:ZDB-GENE-070117-2336)
GO-CAM causal activity model. Organism: Danio rerio.

Annotated activities:
- ZDB-GENE-070117-2336 acts causally upstream of or within central nervous system maturation [PMID 9007242]
- ZDB-GENE-070117-2336 acts causally upstream of or within ventricular system development [PMID 9007242]